DHX9-SND1-STAT6 complex
Homo sapiens, CORUM

Experiments show that p100 protein mediates the assembly of the ternary complex STAT6-p100-RHA. Chromatin immunoprecipitation studies show that RHA together with p100 enhance the binding of STAT6 on the human Ig-epsilon promoter after IL-4 stimulation. The authors propose that the ternary protein complex may facilitate the unwinding of the chromatin structure and accessibility of the promoter.

Synonyms: STAT6-p100-RHA complex
Functions: DNA binding; nucleus; DNA topological change; positive regulation of DNA-templated transcription; chromosome organization
Cell line: HeLa cells
Purification: chromatin immunoprecipitation assay
Reference: PMID 16914450

Subunits (3):
- STAT6 (signal transducer and activator of transcription 6): Signal transducer and activator of transcription 6
- SND1 (staphylococcal nuclease and tudor domain containing 1): Staphylococcal nuclease domain-containing protein 1
- DHX9 (DExH-box helicase 9): ATP-dependent RNA helicase A
